# SF1 (splicing factor 1)

Organism: Homo sapiens
Source: CollecTRI2
Regulator class: transcription cofactor
Content: signed links from curated resources and from text mining of abstracts (ExTRI2); counts in brackets are statements of an increase or a decrease

Activated targets (56):
- DHH (desert hedgehog signaling molecule): ExTRI2; PMID 15829514
- LHB (luteinizing hormone subunit beta): ExTRI2, TRRUST, SIGNOR (6 up, 0 down); PMID 19106114, 12700240, 10082522, 15295353
- ANGPT2 (angiopoietin 2): ExTRI2; PMID 21163858
- ESRRG (estrogen related receptor gamma): ExTRI2; PMID 11705994
- EREG (epiregulin): ExTRI2 (2 up, 0 down); PMID 35247045, 10949085
- CYP11B1 (cytochrome P450 family 11 subfamily B member 1): ExTRI2 (2 up, 0 down); PMID 18974272, 21467194
- SCP2 (sterol carrier protein 2): ExTRI2; PMID 11394644
- POU5F1 (POU class 5 homeobox 1): ExTRI2 (6 up, 2 down); PMID 10692469, 30033875, 22281008, 15831456, 21678401
- CYP17A1 (cytochrome P450 family 17 subfamily A member 1): ExTRI2 (13 up, 2 down); PMID 21467194, 16271033, 16887917, 12566726, 17786540, 11196414, 15829514, 20980388 and 10 more
- FSHR (follicle stimulating hormone receptor): ExTRI2; PMID 12017540
- AKR1C1 (aldo-keto reductase family 1 member C1): ExTRI2; PMID 33609691
- FGFR3 (fibroblast growth factor receptor 3): ExTRI2; PMID 17383426
- PROK1 (prokineticin 1): ExTRI2; PMID 14984768
- FATE1 (fetal and adult testis expressed 1): ExTRI2 (3 up, 0 down); PMID 17761949, 32183347, 27402544
- RLF (RLF zinc finger): ExTRI2; PMID 11861512
- UCN3 (urocortin 3): ExTRI2; PMID 18372344
- CRHR2 (corticotropin releasing hormone receptor 2): ExTRI2; PMID 18372344
- SULT2A1 (sulfotransferase family 2A member 1): TRRUST; PMID 15388788, 15878968
- TGFBR3L (transforming growth factor beta receptor 3 like): ExTRI2 (4 up, 0 down); PMID 35957608
- PTGS2 (prostaglandin-endoperoxide synthase 2): ExTRI2; PMID 35247045
- AMH (anti-Mullerian hormone): ExTRI2, TRRUST (25 up, 3 down); PMID 11097782, 9774680, 27611740, 18391526, 12151099, 6550828, 11259267, 13678390 and 20 more
- KCNJ5 (potassium inwardly rectifying channel subfamily J member 5): ExTRI2; PMID 31751625
- NR0B1 (nuclear receptor subfamily 0 group B member 1): ExTRI2, TRRUST (4 up, 0 down); PMID 11923472, 9232190, 10446902, 20937355, 11990799, 12081648, 12554773
- BSPRY (B-box and SPRY domain containing): ExTRI2; PMID 32181567
- GNRHR (gonadotropin releasing hormone receptor): ExTRI2 (2 up, 0 down); PMID 25556311, 25981521
- SCARB1 (scavenger receptor class B member 1): ExTRI2; PMID 10478838
- CGA (glycoprotein hormones, alpha polypeptide): ExTRI2; PMID 7958897
- HES1 (hes family bHLH transcription factor 1): ExTRI2; PMID 6551809
- POMC (proopiomelanocortin): ExTRI2; PMID 17975261, 12651892, 29973869
- INSL3 (insulin like 3): ExTRI2 (5 up, 0 down); PMID 35666805, 16467267, 26874000, 19416189, 36499388, 16006031, 9605933, 15533513
- DNAH8 (dynein axonemal heavy chain 8): ExTRI2; PMID 19692572
- AREG (amphiregulin): ExTRI2; PMID 35247045
- CYP19A1 (cytochrome P450 family 19 subfamily A member 1): ExTRI2 (18 up, 2 down); PMID 18559914, 7768959, 12213901, 25057110, 23537609, 16260617, 10593363, 22301800 and 14 more
- STAR (steroidogenic acute regulatory protein): ExTRI2, TRRUST (17 up, 3 down); PMID 19001523, 11459805, 11410589, 18987158, 34794910, 21239516, 23313103, 17210223 and 18 more
- UCN2 (urocortin 2): ExTRI2; PMID 25942073
- NES (nestin): ExTRI2; PMID 19147497
- MC2R (melanocortin 2 receptor): ExTRI2, TRRUST (4 up, 0 down); PMID 12530626, 10811295, 16109736, 10082650, 11248736, 10770490, 9888512
- EGR1 (early growth response 1): ExTRI2; PMID 10082522
- CYP26B1 (cytochrome P450 family 26 subfamily B member 1): ExTRI2 (4 up, 0 down); PMID 21757499
- CYP11A1 (cytochrome P450 family 11 subfamily A member 1): ExTRI2, TRRUST (25 up, 0 down); PMID 19477906, 21239516, 14576461, 15026180, 34794910, 21195129, 11325530, 23756599 and 19 more
- SRY (sex determining region Y): ExTRI2; PMID 19457926
- FDX1 (ferredoxin 1): ExTRI2 (3 up, 0 down); PMID 28274746
- IL10 (interleukin 10): ExTRI2; PMID 34673225
- NOS1 (nitric oxide synthase 1): ExTRI2; PMID 12456803
- SOX9 (SRY-box transcription factor 9): ExTRI2, TRRUST (8 up, 0 down); PMID 21412441, 30067310, 18454134, 25265165, 27611740, 22128028, 19027189, 22215485
- BDNF (brain derived neurotrophic factor): ExTRI2 (4 up, 1 down); PMID 18372344, 25122490, 16917842, 27445727, 27003443
- FSHB (follicle stimulating hormone subunit beta): ExTRI2; PMID 12456803, 23536856, 7209709
- FDXR (ferredoxin reductase): ExTRI2 (3 up, 0 down); PMID 24321386
- GJA1 (gap junction protein alpha 1): ExTRI2 (3 up, 0 down); PMID 33088929
- TES (testin LIM domain protein): ExTRI2; PMID 25265165
- HSD3B1 (hydroxy-delta-5-steroid dehydrogenase, 3 beta- and steroid delta-isomerase 1): ExTRI2 (5 up, 0 down); PMID 34794910, 16271033, 24531914, 12765518, 10221587, 9065466, 35666805
- SMOC1 (SPARC related modular calcium binding 1): ExTRI2; PMID 19842175
- CNR1 (cannabinoid receptor 1): ExTRI2; PMID 18511494
- HSD3B2 (hydroxy-delta-5-steroid dehydrogenase, 3 beta- and steroid delta-isomerase 2): ExTRI2, TRRUST (4 up, 0 down); PMID 23874725, 19022561, 25122490, 9065466, 25896302
- RAD54L2 (RAD54 like 2): ExTRI2; PMID 19692572
- SOAT1 (sterol O-acyltransferase 1): ExTRI2; PMID 21239516

Repressed targets (17):
- ADCY4 (adenylate cyclase 4): ExTRI2 (0 up, 2 down); PMID 18388192
- CALCA (calcitonin related polypeptide alpha): ExTRI2 (2 up, 3 down); PMID 34713933
- CCNA2 (cyclin A2): ExTRI2; PMID 25421435
- CDK2 (cyclin dependent kinase 2): ExTRI2; PMID 25421435
- CTNNB1 (catenin beta 1): ExTRI2; PMID 18599507
- CYP11B2 (cytochrome P450 family 11 subfamily B member 2): ExTRI2 (2 up, 4 down); PMID 18974272, 9888580, 10419019, 26471128, 21467194
- ESR1 (estrogen receptor 1): ExTRI2; PMID 26067405
- FUT4 (fucosyltransferase 4): ExTRI2; PMID 21678401
- GNRH1 (gonadotropin releasing hormone 1): ExTRI2 (1 up, 2 down); PMID 10908274, 7659091
- IL1B (interleukin 1 beta): ExTRI2; PMID 34673225
- IL6 (interleukin 6): ExTRI2; PMID 29495578
- INHA (inhibin subunit alpha): ExTRI2; PMID 18703422, 23866946, 35666805
- PRKDC (protein kinase, DNA-activated, catalytic subunit): ExTRI2 (0 up, 5 down); PMID 23219870, 25421435, 23166296
- SHH (sonic hedgehog signaling molecule): ExTRI2 (1 up, 1 down); PMID 9624855, 21820362
- SUGP1 (SURP and G-patch domain containing 1): ExTRI2; PMID 34673225
- TCERG1 (transcription elongation regulator 1): TRRUST; PMID 11604498
- TNF (tumor necrosis factor): ExTRI2; PMID 34673225

Targets with no sign in the literature, given a positive sign by the database's default rules (23):
- AFP (alpha fetoprotein): ExTRI2; PMID 12865342
- AKR1B10 (aldo-keto reductase family 1 member B10): ExTRI2; PMID 12530658
- AMHR2 (anti-Mullerian hormone receptor type 2): ExTRI2; PMID 35666805
- AQP2 (aquaporin 2): ExTRI2; PMID 19190182
- CYP21A2 (cytochrome P450 family 21 subfamily A member 2): ExTRI2; PMID 9199334
- DMTF1 (cyclin D binding myb like transcription factor 1): ExTRI2; PMID 34291726
- FGF9 (fibroblast growth factor 9): ExTRI2; PMID 32886743
- GHRH (growth hormone releasing hormone): ExTRI2; PMID 37572878
- GSTA3 (glutathione S-transferase alpha 3): ExTRI2; PMID 35666805
- KISS1 (KiSS-1 metastasis suppressor): ExTRI2; PMID 27871073
- MGARP (mitochondria localized glutamic acid rich protein): ExTRI2; PMID 30271905
- MTSS1 (MTSS I-BAR domain containing 1): ExTRI2; PMID 21239516
- NR0B2 (nuclear receptor subfamily 0 group B member 2): ExTRI2; PMID 11705994
- NR5A1 (nuclear receptor subfamily 5 group A member 1): ExTRI2; PMID 10965053, 29332064, 16705164, 21343250, 9644266
- OXT (oxytocin/neurophysin I prepropeptide): ExTRI2; PMID 9607816
- PEG3 (paternally expressed 3): ExTRI2; PMID 21239516
- PRL (prolactin): ExTRI2; PMID 11158337
- SF3B1 (splicing factor 3b subunit 1): TRRUST; PMID 16376933
- SRSF1 (serine and arginine rich splicing factor 1): ExTRI2; PMID 2420706
- U2AF2 (U2 small nuclear RNA auxiliary factor 2): TRRUST; PMID 10606272, 16376933
- VNN1 (vanin 1): ExTRI2; PMID 24712878
- VSNL1 (visinin like 1): ExTRI2; PMID 21239516
- ZIM2 (zinc finger imprinted 2): ExTRI2; PMID 21239516
